A compound

## Properties
  Formula: C20H36O7P2
  Exact mass: 450.1936
  Mol weight: 450.44

## Reactions
  Geranylgeranyl diphosphate <=> this compound (R06298, EC 5.5.1.12)
  this compound <=> Pimaradiene + Diphosphate (R06299, EC 4.2.3.147)
  this compound <=> (-)-Abietadiene + Diphosphate (R06301, EC 4.2.3.18)
  this compound <=> Levopimaradiene + Diphosphate (R06302, EC 4.2.3.32)
  this compound <=> Neoabietadiene + Diphosphate (R06303, EC 4.2.3.132)
  this compound <=> Palustradiene + Diphosphate (R06304, EC 4.2.3.32)
  this compound <=> Isopimara-7,15-diene + Diphosphate (R09111, EC 4.2.3.44)
  this compound + H2O <=> Phyllocladan-16alpha-ol + Diphosphate (R09686, EC 4.2.3.45)
  this compound <=> Miltiradiene + Diphosphate (R10585, EC 4.2.3.131)
  this compound + H2O <=> Nezukol + Diphosphate (R11848, EC 4.2.3.183)
  this compound <=> (12E)-Labda-8(17),12,14-triene + Diphosphate (R11860, EC 4.2.3.193)

## Pathways
  Diterpenoid biosynthesis (map00904)
  Biosynthesis of terpenoids and steroids (map01062)
  Metabolic pathways (map01100)
  Biosynthesis of secondary metabolites (map01110)

## Classification
  Lipids > PR  Prenol lipids > PR01 Isoprenoids > PR0104 C20 isoprenoids (diterpenes) > PR010403 Labdane and halimane diterpenoids
  Phytochemical compounds > Terpenoids > Diterpenoids (C20) > Labdanes

Name of this compound: Copalyl diphosphate
KEGG compound C11901
Also called: (+)-Copalyl diphosphate; Labdadienyl diphosphate

## Cross-references
  PubChem: 14063
  ChEBI: 30939
  LIPIDMAPS: LMPR0104030002
  KNApSAcK: C00000876
  NIKKAJI: J1.305.745A J1.457.020I
